Organism: Homo sapiens
Source: HGNC, functional category of intercellular communication
Parent category: receptor

Members (1):
GPER1

Category: estrogen gpcr